A compound

Properties
* Formula: C12H10
* Exact mass: 154.0783
* Mol weight: 154.21

This compound is Acenaphthene.
KEGG compound C19312

Cross-references
* CAS: 83-32-9
* PubChem: 124489984
* ChEBI: 22154
